A lipid-related gene of Rattus norvegicus (LIPID MAPS Proteome Database).

EC Number: 2.4.1.-
Catalytic Activity: UDP-alpha-D-galactose + N-acetyl-beta-D- glucosaminylglycopeptide = UDP + beta-D-galactosyl-(1->4)-N- acetyl-beta-D-glucosaminylglycopeptide.
Catalytic Activity: UDP-alpha-D-galactose + N-acetyl-D-glucosamine = UDP + N-acetyllactosamine.
Cofactor: Name=Mn(2+); Xref=ChEBI:CHEBI:29035; Evidence= ;
Function: Responsible for the synthesis of complex-type N-linked oligosaccharides in many glycoproteins as well as the carbohydrate moieties of glycolipids
Pathway: Protein modification; protein glycosylation.
Similarity: Belongs to the glycosyltransferase 7 family
Subcellular Location: Golgi apparatus, Golgi stack membrane {ECO:0000250}; Single-pass type II membrane protein . Note=Trans cisternae of Golgi stack
KEGG pathways: Glycosaminoglycan biosynthesis - keratan sulfate; Glycosphingolipid biosynthesis - lacto and neolacto series; Glycosphingolipid biosynthesis, neolacto-series, LacCer => nLc4Cer; Metabolic pathways; N-Glycan biosynthesis; N-glycan biosynthesis, complex type; Other types of O-glycan biosynthesis
Reactome pathways: Asparagine N-linked glycosylation; Disease; Glycogen storage diseases; Glycosaminoglycan metabolism; Keratan sulfate biosynthesis; Keratan sulfate/keratin metabolism; Metabolism; Metabolism of carbohydrates; Metabolism of proteins; MPS I - Hurler syndrome; MPS II - Hunter syndrome; MPS IIIA - Sanfilippo syndrome A; MPS IIIB - Sanfilippo syndrome B; MPS IIIC - Sanfilippo syndrome C; MPS IIID - Sanfilippo syndrome D; MPS IV - Morquio syndrome A; MPS IV - Morquio syndrome B; MPS IX - Natowicz syndrome; MPS VII - Sly syndrome; MPS VI - Maroteaux-Lamy syndrome; Mucopolysaccharidoses; Myoclonic epilepsy of Lafora; N-Glycan antennae elongation; N-glycan antennae elongation in the medial/trans-Golgi; Post-translational protein modification; Transport to the Golgi and subsequent modification
GO function: beta-N-acetylglucosaminylglycopeptide beta-1,4-galactosyltransferase activity (IEA); metal ion binding (IEA); N-acetyllactosamine synthase activity (IEA)
GO process: protein glycosylation (IEA)
GO component: extracellular vesicular exosome (IEA); Golgi apparatus (IEA); integral component of membrane (IEA)
Domains: Beta-1,4-galactosyltransferase; Galactosyltransferase, C-terminal; Galactosyltransferase, N-terminal; Nucleotide-diphospho-sugar transferases

Name of this entry: B4galt3, UDP-Gal:betaGlcNAc beta 1,4-galactosyltransferase, polypeptide 3 (Rattus norvegicus).